Source: MetaCyc pathway diagram

Processes:
1. β-L-fucopyranose <=> α-L-fucopyranose
   catalysed by: FucU
2. α-L-fucopyranose <=> L-fuculose
   catalysed by: FucI (needs or is activated by Mn2+, Co2+) (inhibited by D-ribitol, L-arabinitol, galactitol, Cd2+); FucI (needs or is activated by Mn2+) (inhibited by Cd2+)
3. ATP + L-fuculose => ADP + H+ + L-fuculose 1-phosphate
   catalysed by: FucK
4. L-fuculose 1-phosphate <=> (S)-lactaldehyde + DHAP
   catalysed by: FucA (needs or is activated by Zn2+) (inhibited by phosphoglycolohydroxamate); fuculose-1-phosphate aldolase

The pathway described above is: L-fucose degradation I

Identifier: FUCCAT-PWY
